Category: transmembrane (part 1 of 2)
Organism: Homo sapiens
Source: Ramilowski_location, locational category of intercellular communication

Members (5624):
A4GALT, A4GNT, AAAS, AADAC, AADACL2, AADACL3, AATK, ABCA1, ABCA10, ABCA12, ABCA13, ABCA2, ABCA3, ABCA4, ABCA5, ABCA6, ABCA7, ABCA8, ABCA9, ABCB1, ABCB10, ABCB11, ABCB4, ABCB5, ABCB6, ABCB7, ABCB8, ABCB9, ABCC1, ABCC10, ABCC11, ABCC12, ABCC2, ABCC3, ABCC4, ABCC5, ABCC6, ABCC8, ABCC9, ABCD1, ABCD2, ABCD3, ABCD4, ABCG1, ABCG2, ABCG4, ABCG5, ABCG8, ABHD1, ABHD12
ABHD12B, ABHD13, ABHD14A, ABHD16A, ABHD18, ABHD2, ABHD3, ABHD5, ABHD6, ABO, ABTB3, ACBD5, ACE, ACER1, ACER2, ACER3, ACKR1, ACKR2, ACKR3, ACKR4, ACOXL, ACP2, ACP4, ACSL4, ACSM6, ACSS1, ACVR1, ACVR1B, ACVR1C, ACVR2A, ACVR2B, ACVRL1, ADAM10, ADAM11, ADAM12, ADAM15, ADAM17, ADAM18, ADAM19, ADAM2, ADAM20, ADAM21, ADAM22, ADAM23, ADAM28, ADAM29, ADAM30, ADAM32, ADAM33, ADAM7
ADAM8, ADAM9, ADCK2, ADCK5, ADCY1, ADCY10, ADCY2, ADCY3, ADCY4, ADCY5, ADCY6, ADCY7, ADCY8, ADCY9, ADCYAP1R1, ADGRA1, ADGRA2, ADGRA3, ADGRB1, ADGRB2, ADGRB3, ADGRD1, ADGRD2, ADGRE1, ADGRE2, ADGRE3, ADGRE5, ADGRF1, ADGRF2P, ADGRF3, ADGRF4, ADGRF5, ADGRG1, ADGRG2, ADGRG3, ADGRG4, ADGRG5, ADGRG6, ADGRG7, ADGRL1, ADGRL2, ADGRL3, ADGRL4, ADGRV1, ADIG, ADIPOR1, ADIPOR2, ADORA1, ADORA2A, ADORA2B
ADORA3, ADRA1A, ADRA1B, ADRA1D, ADRA2A, ADRA2B, ADRA2C, ADRB1, ADRB2, ADRB3, ADTRP, AFDN, AFF2, AFF3, AFG3L2, AGER, AGL, AGMO, AGPAT1, AGPAT2, AGPAT3, AGPAT4, AGPAT5, AGTR1, AGTR2, AGTRAP, AIFM1, AIG1, AJAP1, AKAP1, ALCAM, ALDH3A2, ALG1, ALG10, ALG10B, ALG11, ALG12, ALG14, ALG2, ALG3, ALG5, ALG6, ALG8, ALG9, ALK, ALOX5AP, ALPG, ALPI, ALPL, ALPP
ALS2, ALS2CL, AMFR, AMHR2, AMIGO1, AMIGO2, AMIGO3, AMN, AMPD2, ANAPC1, ANKAR, ANKH, ANKLE2, ANKRD22, ANKRD33, ANKRD46, ANO1, ANO10, ANO2, ANO3, ANO4, ANO5, ANO6, ANO7, ANO8, ANO9, ANPEP, ANTKMT, ANTXR1, ANTXR2, ANTXRL, ANXA2R, AP3D1, AP5S1, APBA1, APBA2, APCDD1, APCDD1L, APEH, APH1A, APH1B, APLNR, APLP1, APLP2, APMAP, APOBEC1, APOL1, APOL2, APOL3, APOL4
APOL5, APOL6, APOLD1, APOO, APOOL, APP, APRG1, AQP1, AQP10, AQP11, AQP12A, AQP12B, AQP2, AQP3, AQP4, AQP5, AQP6, AQP7, AQP8, AQP9, AR, AREG, AREL1, ARFGEF3, ARHGAP1, ARHGAP11B, ARHGAP26, ARHGEF10, ARID1B, ARIH2OS, ARL10, ARL6IP1, ARL6IP5, ARL6IP6, ARLN, ARMC10, ARMC12, ARMCX1, ARMCX3, ARMCX4, ARMCX6, ARMH3, ARMH4, ARSD, ARSF, ARSH, ARSJ, ARSL, ART1, ART3
ART4, ART5, ARTN, ARV1, ASGR1, ASGR2, ASIC1, ASIC2, ASIC3, ASIC4, ASIC5, ASPH, ASPHD1, ASPHD2, ASPRV1, ASTN1, ASTN2, ASXL3, ASZ1, ATAD1, ATCAY, ATF6, ATF6B, ATG10, ATG9A, ATG9B, ATL1, ATL2, ATL3, ATOSA, ATP10A, ATP10B, ATP10D, ATP11A, ATP11B, ATP11C, ATP12A, ATP13A1, ATP13A2, ATP13A3, ATP13A4, ATP13A5, ATP1A1, ATP1A2, ATP1A3, ATP1A4, ATP1B1, ATP1B2, ATP1B3, ATP1B4
ATP2A1, ATP2A2, ATP2A3, ATP2B1, ATP2B2, ATP2B3, ATP2B4, ATP2C1, ATP2C2, ATP4A, ATP4B, ATP5MC1, ATP5MC2, ATP5MC3, ATP5ME, ATP5MF, ATP5MG, ATP5MJ, ATP5MK, ATP6AP1, ATP6AP1L, ATP6AP2, ATP6V0A1, ATP6V0A2, ATP6V0A4, ATP6V0B, ATP6V0C, ATP6V0E1, ATP6V0E2, ATP7A, ATP7B, ATP8A1, ATP8A2, ATP8B1, ATP8B2, ATP8B3, ATP8B4, ATP9A, ATP9B, ATPSCKMT, ATR, ATRAID, ATRN, ATRNL1, AUP1, AVL9, AVPR1A, AVPR1B, AVPR2, AWAT1
AWAT2, AXL, B3GALT2, B3GAT1, B3GAT2, B3GAT3, B3GNT4, B3GNT5, B4GALNT2, B4GALT1, B4GALT2, B4GALT7, BACE1, BACE2, BAG6, BAK1, BAMBI, BAX, BBS10, BBX, BCAM, BCAP29, BCAP31, BCL2, BCL2A1, BCL2L1, BCL2L10, BCL2L13, BCL2L2, BCR, BCS1L, BDKRB1, BDKRB2, BDP1, BEAN1, BEST1, BEST2, BEST3, BEST4, BET1, BET1L, BFAR, BHLHE41, BIK, BIRC6, BLCAP, BLTP1, BMI1, BMPR1A, BMPR1B
BMPR2, BNIP1, BNIP2, BNIP3, BNIP3L, BNIPL, BOC, BOK, BPNT2, BPTF, BRCA1, BRD7, BRD9, BRI3, BRI3BP, BRICD5, BRPF3, BRS3, BRSK1, BRSK2, BSCL2, BSG, BSND, BST2, BTBD16, BTC, BTLA, BTN1A1, BTN2A1, BTN2A2, BTN3A1, BTN3A2, BTN3A3, BTNL3, BTNL8, BTNL9, BUB1, C10orf105, C11orf24, C11orf87, C12orf56, C14orf132, C15orf32, C16orf54, C17orf78, C19orf12, C19orf18, C1GALT1, C1GALT1C1, C1orf115
C1orf159, C1orf162, C1orf167, C1orf185, C1orf210, C1orf43, C20orf141, C2CD2, C2CD2L, C2orf15, C2orf74, C3AR1, C3orf18, C3orf20, C3orf33, C3orf80, C5AR1, C5AR2, C6orf120, C6orf136, C6orf47, C6orf89, C9orf57, CA12, CA14, CA4, CA9, CABLES2, CABP7, CACFD1, CACHD1, CACNA1A, CACNA1B, CACNA1C, CACNA1D, CACNA1E, CACNA1F, CACNA1G, CACNA1H, CACNA1I, CACNA1S, CACNA2D1, CACNA2D2, CACNA2D3, CACNA2D4, CACNG1, CACNG2, CACNG3, CACNG4, CACNG5
CACNG6, CACNG7, CACNG8, CACUL1, CADM1, CADM2, CADM3, CADM4, CALCR, CALCRL, CALHM1, CALHM2, CALHM3, CALHM4, CALHM5, CALHM6, CALN1, CALY, CAMK2A, CAMK2B, CAMK2D, CAMK2G, CAMLG, CAMTA2, CANT1, CANX, CAPRIN2, CARNS1, CASD1, CASK, CASR, CATSPER1, CATSPER2, CATSPER3, CATSPER4, CATSPERB, CATSPERD, CATSPERE, CATSPERG, CAV1, CAV2, CAV3, CBARP, CCAR2, CCDC107, CCDC127, CCDC136, CCDC144A, CCDC167, CCDC171
CCDC177, CCDC180, CCDC47, CCDC51, CCDC54, CCDC90B, CCKAR, CCKBR, CCNC, CCNE1, CCNE2, CCNI2, CCNJL, CCNO, CCNP, CCPG1, CCR1, CCR10, CCR2, CCR3, CCR4, CCR5, CCR6, CCR7, CCR8, CCR9, CCRL2, CD101, CD109, CD151, CD163, CD163L1, CD164, CD164L2, CD177, CD180, CD19, CD1A, CD1B, CD1C, CD1D, CD1E, CD2, CD200, CD200R1, CD200R1L, CD207, CD209, CD226, CD24
CD244, CD247, CD248, CD27, CD274, CD276, CD28, CD300A, CD300C, CD300E, CD300LB, CD300LD, CD300LD-AS1, CD300LF, CD300LG, CD302, CD320, CD33, CD34, CD36, CD37, CD38, CD3D, CD3E, CD3G, CD4, CD40, CD40LG, CD44, CD46, CD47, CD48, CD5, CD52, CD53, CD58, CD6, CD63, CD68, CD69, CD7, CD70, CD72, CD74, CD79A, CD79B, CD80, CD81, CD82, CD83
CD84, CD86, CD8A, CD8B, CD9, CD93, CD96, CD99, CD99L2, CDAN1, CDC14B, CDC14C, CDCP1, CDH1, CDH10, CDH11, CDH12, CDH13, CDH15, CDH16, CDH17, CDH18, CDH19, CDH2, CDH20, CDH22, CDH24, CDH26, CDH3, CDH4, CDH5, CDH6, CDH7, CDH8, CDH9, CDHR3, CDHR4, CDHR5, CDIP1, CDIPT, CDK13, CDKAL1, CDKN3, CDON, CDRT15L2, CDS1, CDS2, CDY1, CDY2A, CDYL
CDYL2, CEACAM18, CEACAM19, CEACAM20, CEACAM21, CEACAM3, CEACAM4, CEACAM5, CEL, CELSR1, CELSR2, CELSR3, CEMIP, CEMIP2, CEND1, CENPI, CENPM, CENPW, CEPT1, CERKL, CERS1, CERS2, CERS3, CERS4, CERS5, CERS6, CES5A, CFAP337, CFAP43, CFAP44, CFAP47, CFAP54, CFAP61, CFAP65, CFAP74, CFTR, CGRRF1, CH25H, CHD6, CHD9, CHIC1, CHIC2, CHL1, CHODL, CHPT1, CHRFAM7A, CHRM1, CHRM2, CHRM3, CHRM4
CHRM5, CHRNA1, CHRNA10, CHRNA2, CHRNA3, CHRNA4, CHRNA5, CHRNA6, CHRNA7, CHRNA9, CHRNB1, CHRNB2, CHRNB3, CHRNB4, CHRND, CHRNE, CHRNG, CHST12, CHST14, CHST15, CHST2, CHST3, CIITA, CIP2A, CISD1, CISD2, CKAP4, CKLF, CLCA1, CLCA2, CLCA4, CLCC1, CLCN1, CLCN2, CLCN3, CLCN4, CLCN5, CLCN6, CLCN7, CLCNKA, CLCNKB, CLDN1, CLDN10, CLDN11, CLDN12, CLDN14, CLDN15, CLDN16, CLDN17, CLDN18
CLDN19, CLDN2, CLDN20, CLDN22, CLDN23, CLDN24, CLDN25, CLDN3, CLDN4, CLDN5, CLDN6, CLDN7, CLDN8, CLDN9, CLDND1, CLDND2, CLEC10A, CLEC12A, CLEC12B, CLEC14A, CLEC17A, CLEC1A, CLEC1B, CLEC2A, CLEC2B, CLEC2D, CLEC2L, CLEC4A, CLEC4C, CLEC4D, CLEC4E, CLEC4F, CLEC4G, CLEC4M, CLEC5A, CLEC6A, CLEC7A, CLEC9A, CLECL1P, CLGN, CLLU1, CLMN, CLMP, CLN3, CLN5, CLN6, CLN8, CLPP, CLPTM1, CLPTM1L
CLRN1, CLRN2, CLRN3, CLSTN1, CLSTN2, CLSTN3, CLTRN, CMKLR1, CMKLR2, CMTM1, CMTM2, CMTM3, CMTM4, CMTM5, CMTM6, CMTM7, CMTM8, CMTR2, CNEP1R1, CNGA1, CNGA2, CNGA3, CNGA4, CNGB1, CNGB3, CNIH1, CNIH2, CNIH3, CNIH4, CNMD, CNNM1, CNNM2, CNNM3, CNNM4, CNOT1, CNPPD1, CNR1, CNR2, CNST, CNTD1, CNTFR, CNTNAP1, CNTNAP2, CNTNAP3, CNTNAP3B, CNTNAP4, CNTNAP5, COA1, COA3, COL13A1
COL17A1, COL23A1, COL25A1, COLEC12, COPB1, COPZ2, COQ2, CORIN, COX10, COX11, COX14, COX15, COX16, COX18, COX20, COX4I1, COX4I2, COX6A1, COX6A2, COX6C, COX7A1, COX7A2, COX7A2L, COX7B, COX7B2, COX7C, COX8A, COX8C, CPD, CPLANE1, CPOX, CPQ, CPT1A, CPT1B, CPT1C, CR1, CR2, CRB1, CRB2, CRB3, CREB3, CREB3L1, CREB3L2, CREB3L3, CREB3L4, CRELD1, CRHR1, CRHR2, CRIM1, CRIPTO
CRLF2, CRLS1, CRTAM, CSF1, CSF1R, CSF2RA, CSF2RB, CSF3R, CSMD1, CSMD2, CSMD3, CSPG4, CSPG5, CT47B1, CTAG1B, CTAGE1, CTAGE15, CTAGE4, CTAGE6, CTAGE9, CTC1, CTLA4, CTNNAL1, CTNS, CTXN1, CTXN2, CTXN3, CUZD1, CWH43, CX3CL1, CX3CR1, CXADR, CXCL16, CXCR1, CXCR2, CXCR3, CXCR4, CXCR5, CXCR6, CXorf1, CXorf65, CXorf66, CYB561, CYB561A3, CYB561D1, CYB561D2, CYB5A, CYB5B, CYB5R1, CYB5R2
CYB5R3, CYB5R4, CYB5RL, CYBA, CYBB, CYBC1, CYBRD1, CYC1, CYP19A1, CYP1A1, CYP1A2, CYP1B1, CYP26A1, CYP26B1, CYP26C1, CYP27C1, CYP2D6, CYP2R1, CYP2U1, CYP39A1, CYP3A4, CYP3A43, CYP3A5, CYP3A7, CYP46A1, CYP4A11, CYP4A22, CYP4B1, CYP4F11, CYP4F12, CYP4F2, CYP4F22, CYP4F3, CYP4F8, CYP4V2, CYP4X1, CYP4Z1, CYP51A1, CYP7A1, CYP7B1, CYP8B1, CYSLTR1, CYSLTR2, CYYR1, DAB2IP, DAD1, DAG1, DAGLA, DAGLB, DBH
DCAF17, DCAF4, DCAKD, DCBLD1, DCBLD2, DCC, DCHS1, DCLK3, DCST1, DCST2, DCSTAMP, DCT, DDHD1, DDHD2, DDOST, DDR1, DDR2, DEGS1, DEGS2, DELEC1, DENND1A, DENND1B, DENND2A, DENND2B, DENND2C, DENND2D, DENND3, DENND4A, DENND4B, DENND4C, DENND5A, DENND5B, DERL1, DERL2, DERL3, DEXI, DGAT1, DGAT2, DGAT2L6, DGCR2, DGKE, DGLUCY, DHCR24, DHCR7, DHODH, DHRS3, DHRS7, DHRS7B, DHRS7C, DHRS9
DHX29, DHX30, DHX34, DHX36, DHX38, DHX9, DIO1, DIO2, DIP2A, DIP2C, DIPK1A, DIPK1B, DISP1, DISP2, DISP3, DLK1, DLK2, DLL1, DLL3, DLL4, DMAC1, DMPK, DMXL1, DMXL2, DNAAF5, DNAH12, DNAH14, DNAJB12, DNAJB14, DNAJC1, DNAJC10, DNAJC11, DNAJC13, DNAJC14, DNAJC15, DNAJC16, DNAJC18, DNAJC22, DNAJC25, DNAJC30, DNAJC4, DNAJC5, DNAJC5B, DNAJC5G, DNER, DNHD1, DOCK11, DOCK6, DOCK7, DOCK8
DOLK, DOLPP1, DOP1A, DOP1B, DPAGT1, DPEP2, DPEP3, DPM2, DPM3, DPP10, DPP4, DPP6, DPY19L1, DPY19L2, DPY19L3, DPY19L4, DRAM1, DRAM2, DRD1, DRD2, DRD3, DRD4, DRD5, DSC1, DSC2, DSC3, DSE, DSEL, DSG1, DSG2, DSG3, DSG4, DTX4, DUOX1, DUOX2, DUOXA1, DUOXA2, DUSP16, DUSP26, DUSP9, DYM, DYNAP, DYNC2I1, DYSF, E2F3, EBLN1, EBP, EBPL, ECE1, ECE2
ECEL1, ECSCR, EDA, EDA2R, EDAR, EDNRA, EDNRB, EDRF1, EEF1AKMT3, EEF1AKMT4, EEF1AKMT4-ECE2, EEIG1, EFCAB14, EFNA1, EFNA3, EFNA4, EFNA5, EFNB1, EFNB2, EFNB3, EGF, EGFR, EI24, EID3, EIF2AK3, EIF3L, ELAPOR1, ELAPOR2, ELFN1, ELFN2, ELMOD1, ELMOD2, ELMOD3, ELOVL1, ELOVL2, ELOVL3, ELOVL4, ELOVL5, ELOVL6, ELOVL7, EMB, EMC1, EMC10, EMC3, EMC4, EMC6, EMC7, EMCN, EMD, EML4
EMP1, EMP2, EMP3, ENDOD1, ENG, ENHO, ENPEP, ENPP1, ENPP2, ENPP3, ENPP4, ENPP5, ENPP6, ENPP7, ENTPD1, ENTPD2, ENTPD3, ENTPD4, ENTPD5, ENTPD6, ENTPD7, ENTPD8, ENTREP1, ENTREP2, ENTREP3, EP400, EPB41L3, EPCAM, EPG5, EPGN, EPHA1, EPHA10, EPHA2, EPHA3, EPHA4, EPHA5, EPHA6, EPHA7, EPHA8, EPHB1, EPHB2, EPHB3, EPHB4, EPHB6, EPHX3, EPHX4, EPM2AIP1, EPOR, EQTN, ERAP1
ERAP2, ERBB2, ERBB3, ERBB4, EREG, ERG28, ERGIC1, ERGIC2, ERGIC3, ERLN, ERMAP, ERMARD, ERMP1, ERN1, ERN2, ESAM, ESPL1, ESYT1, ESYT2, ESYT3, ETNK1, EVA1A, EVA1B, EVA1C, EVC, EVC2, EVI2A, EVI2B, EVI5, EVI5L, EXD2, EXOSC6, EXT1, EXT2, EXTL2, EXTL3, F11R, F2R, F2RL1, F2RL2, F2RL3, F3, FA2H, FAAH, FADS1, FADS2, FADS3, FADS6, FAF2, FAIM2
FAM118A, FAM120A, FAM120B, FAM135A, FAM135B, FAM151A, FAM162A, FAM162B, FAM163A, FAM163B, FAM171A1, FAM171A2, FAM171B, FAM174A, FAM174B, FAM174C, FAM180B, FAM187A, FAM187B, FAM200A, FAM200B, FAM200C, FAM209A, FAM209B, FAM210A, FAM210B, FAM234A, FAM234B, FAM241A, FAM241B, FAM24A, FAM24B, FAM83H, FAM8A1, FAM98B, FANCA, FANCD2, FANCM, FAP, FAR1, FAR2, FAS, FASLG, FASTKD1, FAT1, FAT2, FAT3, FAT4, FATE1, FAXC
FAXDC2, FBH1, FBXL18, FBXO8, FBXW12, FBXW2, FBXW5, FCAMR, FCAR, FCER1A, FCER1G, FCER2, FCGR1A, FCGR1BP, FCGR2A, FCGR2B, FCGR2C, FCGR3A, FCGR3B, FCGRT, FCMR, FCRL1, FCRL2, FCRL3, FCRL4, FCRL5, FCRL6, FDFT1, FDPS, FDXACB1, FER1L5, FER1L6, FERRY3, FFAR1, FFAR2, FFAR3, FFAR4, FGF3, FGFR1, FGFR2, FGFR3, FGFR4, FGFRL1, FHIP1B, FHOD1, FIBCD1, FICD, FIG4, FIMP, FIS1
FITM1, FITM2, FKBP11, FKBP8, FKRP, FLNA, FLNC, FLRT1, FLRT2, FLRT3, FLT1, FLT3, FLT3LG, FLT4, FLVCR1, FLVCR2, FMO1, FMO3, FMO4, FMO5, FMR1NB, FNDC10, FNDC3A, FNDC3B, FNDC4, FNDC5, FNDC9, FOCAD, FOLH1, FOLR1, FOLR2, FOXB2, FOXE1, FOXE3, FOXH1, FOXRED1, FPGS, FPR1, FPR2, FPR3, FRAS1, FREM2, FRMD3, FRMD5, FRMPD3, FRRS1, FRRS1L, FRY, FRYL, FSHR
FTCD, FUNDC1, FURIN, FUT3, FUT4, FUT5, FUT6, FUT7, FUT8, FUT9, FXYD1, FXYD2, FXYD3, FXYD4, FXYD5, FXYD6, FXYD7, FZD1, FZD10, FZD2, FZD3, FZD4, FZD5, FZD6, FZD7, FZD8, FZD9, G0S2, G6PC1, G6PC2, G6PC3, GAA, GABBR1, GABBR2, GABRA1, GABRA2, GABRA3, GABRA4, GABRA5, GABRA6, GABRB1, GABRB2, GABRB3, GABRD, GABRE, GABRG1, GABRG2, GABRG3, GABRP, GABRQ
GABRR1, GABRR2, GABRR3, GAGE1, GAGE4, GAK, GALNT1, GALNT10, GALNT11, GALNT13, GALNT14, GALNT15, GALNT16, GALNT17, GALNT18, GALNT2, GALNT3, GALNT6, GALNT7, GALNT8, GALNT9, GALNTL5, GALNTL6, GALR1, GALR2, GALR3, GAPT, GAS1, GASK1B, GBA2, GBF1, GBGT1, GBP1, GBP2, GBP3, GBP4, GBP5, GBP6, GBP7, GCGR, GCKR, GCLC, GCN1, GCNT2, GCNT3, GDAP1, GDAP1L1, GDE1, GDPD1, GDPD2
GDPD3, GDPD4, GDPD5, GET1, GFRA1, GFRA3, GFRAL, GFY, GGCX, GGT1, GGT5, GGT6, GGT7, GHITM, GHR, GHRHR, GHSR, GIMAP1, GIMAP2, GIMAP4, GIMAP5, GINM1, GIPR, GJA1, GJA10, GJA3, GJA4, GJA5, GJA8, GJA9, GJB1, GJB2, GJB3, GJB4, GJB5, GJB6, GJB7, GJC1, GJC2, GJC3, GJD2, GJD3, GJD4, GK, GK2, GLG1, GLIPR1L2, GLMP, GLP1R, GLP2R
GLRA1, GLRA2, GLRA3, GLRB, GNL3, GNPAT, GNPTAB, GNRHR, GOLGA5, GOLGA7, GOLGA7B, GOLGB1, GOLIM4, GOLM2, GOLT1A, GOLT1B, GOSR1, GOSR2, GP1BA, GP1BB, GP2, GP5, GP6, GP9, GPA33, GPAA1, GPAM, GPAT2, GPAT3, GPAT4, GPBAR1, GPC1, GPC2, GPC3, GPC4, GPC5, GPC6, GPER1, GPHN, GPIHBP1, GPM6A, GPM6B, GPNMB, GPR101, GPR107, GPR108, GPR119, GPR12, GPR132, GPR135
GPR137, GPR137B, GPR137C, GPR139, GPR141, GPR142, GPR143, GPR146, GPR148, GPR149, GPR15, GPR150, GPR151, GPR152, GPR153, GPR155, GPR156, GPR157, GPR158, GPR160, GPR161, GPR162, GPR17, GPR171, GPR173, GPR174, GPR176, GPR179, GPR18, GPR180, GPR182, GPR183, GPR19, GPR20, GPR21, GPR22, GPR25, GPR26, GPR27, GPR3, GPR31, GPR32, GPR33, GPR34, GPR35, GPR37, GPR37L1, GPR39, GPR4, GPR42
GPR45, GPR50, GPR52, GPR55, GPR6, GPR61, GPR62, GPR63, GPR65, GPR68, GPR75, GPR78, GPR82, GPR83, GPR84, GPR85, GPR87, GPR88, GPR89A, GPR89B, GPRC5A, GPRC5B, GPRC5C, GPRC5D, GPRC6A, GPX1, GPX7, GPX8, GRAMD1A, GRAMD1B, GRAMD1C, GRAMD2A, GRAMD2B, GRAMD4, GREB1, GREB1L, GRIA1, GRIA2, GRIA3, GRIA4, GRID1, GRID2, GRIK1, GRIK2, GRIK3, GRIK4, GRIK5, GRIN1, GRIN2A, GRIN2B
GRIN2C, GRIN2D, GRIN3A, GRIN3B, GRINA, GRM1, GRM2, GRM3, GRM4, GRM5, GRM6, GRM7, GRM8, GRPR, GSG1, GSG1L, GTF3C1, GTF3C3, GTSCR1, GUCY2C, GUCY2D, GUCY2F, GYPA, GYPB, GYPC, GYPE, HACD1, HACD2, HACD3, HACD4, HAS1, HAS2, HAS3, HAVCR1, HAVCR2, HBEGF, HCAR1, HCAR2, HCAR3, HCN1, HCN2, HCN3, HCN4, HCRTR1, HCRTR2, HCST, HDAC10, HEATR1, HEATR3, HEATR5A
HEATR5B, HECTD4, HEG1, HELQ, HELT, HEPACAM, HEPACAM2, HEPH, HEPHL1, HERC1, HERC3, HERC4, HERC5, HERC6, HERPUD1, HERPUD2, HFE, HGSNAT, HHAT, HHATL, HHLA2, HID1, HIDE1, HIGD1A, HIGD1B, HIGD1C, HIGD2A, HILPDA, HJV, HLA-A, HLA-B, HLA-C, HLA-DMA, HLA-DMB, HLA-DOA, HLA-DOB, HLA-DPA1, HLA-DPB1, HLA-DQA1, HLA-DQA2, HLA-DQB1, HLA-DQB2, HLA-DRA, HLA-DRB1, HLA-DRB5, HLA-E, HLA-F, HLA-G, HM13, HMGCR
HMOX1, HMOX2, HMX1, HPN, HRCT1, HRH1, HRH2, HRH3, HRH4, HRK, HS3ST2, HS3ST3A1, HS3ST3B1, HS3ST4, HS3ST6, HS6ST2, HS6ST3, HSD11B1, HSD11B2, HSD17B11, HSD17B12, HSD17B13, HSD17B2, HSD17B3, HSD17B6, HSD17B7, HSD3B1, HSD3B2, HSD3B7, HSDL1, HTR1A, HTR1B, HTR1D, HTR1E, HTR1F, HTR2A, HTR2B, HTR2C, HTR3A, HTR3B, HTR3C, HTR3D, HTR3E, HTR4, HTR5A, HTR6, HTR7, HTRA2, HTT, HUWE1
HVCN1, HYAL4, HYCC1, HYCC2, HYKK, ICAM1, ICAM2, ICAM3, ICAM4, ICAM5, ICMT, ICOS, ICOSLG, IER3, IER3IP1, IFI27, IFI27L1, IFI6, IFITM1, IFITM10, IFITM2, IFITM3, IFITM5, IFNAR1, IFNAR2, IFNGR1, IFNGR2, IFNLR1, IFRD1, IFRD2, IFT70A, IFT70B, IGDCC3, IGDCC4, IGF1R, IGF2R, IGFLR1, IGLL1, IGLL5, IGLON5, IGSF1, IGSF11, IGSF23, IGSF3, IGSF6, IGSF9, IGSF9B, IKBIP, IL10RA, IL10RB
IL11RA, IL12RB1, IL12RB2, IL13RA1, IL13RA2, IL15RA, IL17RA, IL17RB, IL17RC, IL17RD, IL17RE, IL18R1, IL18RAP, IL1R1, IL1R2, IL1RAP, IL1RAPL1, IL1RAPL2, IL1RL1, IL1RL2, IL20RA, IL20RB, IL21R, IL22RA1, IL23R, IL27RA, IL2RA, IL2RB, IL2RG, IL31RA, IL3RA, IL4R, IL5RA, IL6R, IL6ST, IL7R, IL9R, ILDR1, ILDR2, IMMP1L, IMMP2L, IMMT, IMPG2, INAFM1, INO80, INPP5E, INPP5J, INSIG1, INSIG2, INSR
INSRR, INTS1, INTS15, INTS2, INTS5, INTS7, IQCD, IQCF1, IQCF2, IQCF3, IQCF5, IQCF6, IQCK, IQCN, IQSEC1, IQSEC2, IQSEC3, IRAG1, IRAG2, IRX6, ISLR, ISLR2, ITCH, ITFG1, ITGA1, ITGA10, ITGA11, ITGA2, ITGA2B, ITGA3, ITGA4, ITGA5, ITGA6, ITGA7, ITGA8, ITGA9, ITGAD, ITGAE, ITGAL, ITGAM, ITGAV, ITGAX, ITGB1, ITGB2, ITGB3, ITGB4, ITGB5, ITGB6, ITGB7, ITGB8
ITM2A, ITM2B, ITM2C, ITPR1, ITPR2, ITPR3, ITPRIP, ITPRIPL1, ITPRIPL2, IYD, IZUMO1, IZUMO1R, IZUMO2, IZUMO3, JAG1, JAG2, JAGN1, JAKMIP3, JAM2, JAM3, JAML, JKAMP, JOSD1, JOSD2, JPH1, JPH2, JPH3, JPH4, JTB, KASH5, KCNA1, KCNA10, KCNA2, KCNA3, KCNA4, KCNA5, KCNA6, KCNA7, KCNB1, KCNB2, KCNC1, KCNC2, KCNC3, KCNC4, KCND1, KCND2, KCND3, KCNE1, KCNE2, KCNE3
KCNE4, KCNE5, KCNF1, KCNG1, KCNG2, KCNG3, KCNG4, KCNH1, KCNH2, KCNH3, KCNH4, KCNH5, KCNH6, KCNH7, KCNH8, KCNJ1, KCNJ10, KCNJ11, KCNJ12, KCNJ13, KCNJ14, KCNJ15, KCNJ16, KCNJ18, KCNJ2, KCNJ3, KCNJ4, KCNJ5, KCNJ6, KCNJ8, KCNJ9, KCNK1, KCNK10, KCNK12, KCNK13, KCNK15, KCNK16, KCNK17, KCNK18, KCNK2, KCNK3, KCNK4, KCNK5, KCNK6, KCNK7, KCNK9, KCNMA1, KCNMB1, KCNMB2, KCNMB3
KCNMB4, KCNN1, KCNN2, KCNN3, KCNN4, KCNQ1, KCNQ2, KCNQ3, KCNQ4, KCNQ5, KCNS1, KCNS2, KCNS3, KCNT1, KCNT2, KCNU1, KCNV1, KCNV2, KCT2, KDELR1, KDELR2, KDELR3, KDR, KDSR, KEL, KHDC1, KIAA0040, KIAA0319, KIAA0319L, KIAA0825, KIAA1549, KIAA1549L, KIAA2013, KIDINS220, KIF26B, KIR2DL1, KIR2DL3, KIR2DL4, KIR2DS4, KIR3DL1, KIR3DL2, KIRREL1, KIRREL2, KIRREL3, KISS1R, KIT, KITLG, KL, KLB, KLHDC10
KLHDC7A, KLHL5, KLRB1, KLRC1, KLRC2, KLRC3, KLRC4, KLRD1, KLRF1, KLRF2, KLRG1, KLRG2, KLRK1, KMO, KNCN, KREMEN1, KREMEN2, KRT10-AS1, KRTCAP2, KRTCAP3, KTN1, L1CAM, LACTB, LAG3, LAIR1, LAMP1, LAMP2, LAMP3, LAMP5, LANCL1, LANCL2, LANCL3, LAPTM4A, LAPTM4B, LAPTM5, LAX1, LAYN, LBR, LCAT, LCLAT1, LCT, LDAF1, LDHA, LDLRAD1, LDLRAD3, LDLRAD4, LEMD1, LEMD2, LEMD3, LENG8
LEPR, LEPROT, LEPROTL1, LETM1, LETM2, LETMD1, LGR4, LGR5, LGR6, LHCGR, LHFPL1, LHFPL2, LHFPL3, LHFPL4, LHFPL5, LHFPL6, LHFPL7, LIFR, LILRA1, LILRA4, LILRA5, LILRA6, LILRB1, LILRB2, LILRB3, LILRB4, LILRB5, LIM2, LINC01619, LINC02915, LINGO1, LINGO2, LINGO3, LINGO4, LINS1, LITAF, LLCFC1, LMAN1, LMAN1L, LMAN2, LMAN2L, LMBR1, LMBR1L, LMBRD1, LMBRD2, LMF1, LMF2, LMLN, LMO7, LMO7DN
LMTK2, LMTK3, LNPEP, LNPK, LPAR1, LPAR2, LPAR3, LPAR4, LPAR5, LPAR6, LPCAT1, LPCAT2, LPCAT3, LPCAT4, LPGAT1, LRAT, LRBA, LRCH1, LRCH4, LRFN1, LRFN2, LRFN3, LRFN4, LRFN5, LRIG1, LRIG2, LRIG3, LRIT1, LRIT2, LRIT3, LRP1, LRP10, LRP11, LRP12, LRP1B, LRP2, LRP3, LRP8, LRRC19, LRRC24, LRRC25, LRRC26, LRRC3, LRRC32, LRRC37A, LRRC37A2, LRRC37A3, LRRC37B, LRRC38, LRRC3B
LRRC3C, LRRC4, LRRC41, LRRC4B, LRRC4C, LRRC52, LRRC53, LRRC55, LRRC59, LRRC63, LRRC66, LRRC70, LRRC74A, LRRC8A, LRRC8B, LRRC8C, LRRC8D, LRRC8E, LRRN1, LRRN2, LRRN3, LRRN4, LRRN4CL, LRRTM1, LRRTM2, LRRTM3, LRRTM4, LRTM1, LRTM2, LSMEM1, LSMEM2, LSR, LST1, LTB, LTB4R, LTB4R2, LTBR, LTC4S, LTK, LTN1, LY6D, LY6E, LY6G5C, LY6G6C, LY6G6D, LY6G6F, LY6K, LY75, LY9, LYPD3
LYPD5, LYPD8, LYSET, LYSMD3, LYSMD4, LYVE1, M6PR, MAB21L4, MACO1, MACROH2A1, MACROH2A2, MADCAM1, MADD, MAG, MAGEB17, MAGED1, MAGED4, MAGEH1, MAGEL2, MAGOH, MAGOHB, MAGT1, MAL, MAL2, MALL, MALRD1, MAMDC4, MAN1A1, MAN1A2, MAN1B1, MAN1C1, MAN2A1, MAN2A2, MANBAL, MANSC1, MANSC4, MAOA, MAOB, MAPKAPK2, MAPKAPK5, MARCHF1, MARCHF11, MARCHF2, MARCHF3, MARCHF4, MARCHF5, MARCHF6, MARCHF8, MARCHF9, MARCO
MARVELD1, MARVELD2, MARVELD3, MAS1, MAS1L, MAST2, MAST3, MAST4, MAVS, MBOAT1, MBOAT2, MBOAT4, MBOAT7, MBTPS1, MBTPS2, MC1R, MC2R, MC3R, MC4R, MC5R, MCAM, MCEMP1, MCF2L2, MCHR1, MCHR2, MCL1, MCOLN1, MCOLN2, MCOLN3, MCTP1, MCTP2, MCU, MCUB, MCUR1, MDGA1, MDGA2, MDN1, MDS2, MED12, MED12L, MED24, MEF2A, MEF2B, MEF2C, MEF2D, MEGF10, MEGF11, MEGF8, MEGF9, MEI1
MEN1, MEP1A, MEP1B, MERTK, MEST, MET, METTL23, METTL25B, METTL9, MFAP3, MFAP3L, MFF, MFN1, MFN2, MFRP, MFSD1, MFSD10, MFSD11, MFSD12, MFSD13A, MFSD14A, MFSD14B, MFSD14CP, MFSD2A, MFSD2B, MFSD3, MFSD4A, MFSD4B, MFSD5, MFSD6, MFSD6L, MFSD8, MFSD9, MGAM, MGARP, MGAT1, MGAT4C, MGAT5, MGAT5B, MGST1, MGST2, MGST3, MIA2, MIA3, MICA, MICAL1, MICB, MICOS10, MICOS13, MICU1
MICU2, MICU3, MIEF1, MIEF2, MIGA1, MIGA2, MILR1, MINAR1, MINAR2, MIP, MIR9-1HG, MLANA, MLC1, MLEC, MLNR, MMD, MMD2, MME, MMEL1, MMGT1, MMP14, MMP15, MMP16, MMP17, MMP23B, MMP24, MMP25, MMS22L, MOG, MOGAT1, MOGAT2, MOGAT3, MOGS, MON1A, MOSMO, MOSPD1, MOSPD2, MOSPD3, MOXD1, MPC1, MPC1L, MPC2, MPDU1, MPEG1, MPG, MPIG6B, MPL, MPPE1, MPV17, MPV17L
MPV17L2, MPZ, MPZL1, MPZL2, MPZL3, MR1, MRAP, MRAP2, MRC1, MRC2, MRGPRD, MRGPRE, MRGPRF, MRGPRG, MRGPRX1, MRGPRX2, MRGPRX3, MRGPRX4, MRM3, MRO, MROH7, MROH9, MRS2, MS4A1, MS4A10, MS4A12, MS4A13, MS4A14, MS4A15, MS4A18, MS4A2, MS4A3, MS4A4A, MS4A4E, MS4A5, MS4A6A, MS4A6E, MS4A7, MS4A8, MSLN, MSLNL, MSMO1, MSR1, MSS51, MST1R, MT-ATP6, MT-ATP8, MT-CO1, MT-CO2, MT-CO3
MT-CYB, MT-ND1, MT-ND2, MT-ND3, MT-ND4, MT-ND4L, MT-ND5, MT-ND6, MTARC1, MTARC2, MTCH1, MTCH2, MTCL3, MTDH, MTFP1, MTNAP1, MTNR1A, MTNR1B, MTPAP, MTX1, MUC1, MUC12, MUC13, MUC15, MUC16, MUC17, MUC21, MUC22, MUC3A, MUC3B, MUC4, MUCL3, MUL1, MUSK, MXRA8, MYADM, MYADML2, MYBBP1A, MYCT1, MYEOV, MYL10, MYMK, MYO10, MYO15A, MYO5C, MYO9A, MYO9B, MYOF, MYORG, MYRF
MYRFL, MYRIP, NAA25, NAA35, NAA60, NAALAD2, NAALADL1, NAALADL2, NAGPA, NAIP, NALCN, NALF1, NALF2, NAT10, NAT14, NAT8, NAT8B, NAT8L, NBEA, NBPF12, NCAM1, NCAM2, NCAPG2, NCDN, NCEH1, NCKIPSD, NCLN, NCMAP, NCR1, NCR2, NCR3, NCR3LG1, NCSTN, NDC1, NDFIP1, NDFIP2, NDN, NDST1, NDST2, NDST3, NDST4, NDUFA1, NDUFA11, NDUFA13, NDUFA3, NDUFA4, NDUFA4L2, NDUFB1, NDUFB11, NDUFB2
NDUFB3, NDUFB4, NDUFB5, NDUFB6, NDUFB8, NDUFC1, NDUFC2, NECTIN1, NECTIN2, NECTIN3, NECTIN4, NEGR1, NEMP1, NEMP2, NEO1, NEPRO, NETO1, NETO2, NEU1, NF1, NFAM1, NFASC, NFXL1, NGFR, NIM1K, NINJ1, NINJ2, NIPA1, NIPA2, NIPAL1, NIPAL2, NIPAL3, NIPAL4, NKAIN1, NKAIN2, NKAIN3, NKAIN4, NKG7, NKPD1, NLGN1, NLGN2, NLGN3, NLGN4X, NLGN4Y, NLRP1, NLRP6, NLRX1, NMBR, NME5, NMES1